tomatid-4-en-3-one (cpd47464) in ModelSEED biochemistry

formula C27H42NO2, charge 1, mass 411.626; SMILES C[C@H]1CC[C@]2([NH2+]C1)O[C@H]1C[C@H]3[C@@H]4CC=C5CC(=O)CC[C@]5(C)[C@H]4CC[C@]3(C)[C@H]1[C@@H]2C; InChIKey ORMODAWSCPCRNN-HMLYJFOKSA-O

MetaCyc CPD-22266

Formed in:
- NADP + dehydrotomatidine <=> NADPH + H+ + tomatid-4-en-3-one (rxn58363)
- tomatid-5-en-3-one <=> tomatid-4-en-3-one (rxn59904)
- NADP + tomatid-3-one <=> NADPH + H+ + tomatid-4-en-3-one (rxn60292)